Drug: Domagrozumab (USAN/INN)
KEGG drug D11047
Also called: Domagrozumab (genetical recombination) (JAN)

[Properties]
Type: Peptide Monoclonal antibody
Sequence: (Heavy chain) EVQLLESGGG LVQPGGSLRL SCAASGFTFS SYAMSWVRQA PGKGLEWVST ISSGGSYTSY PDSVKGRFTI SRDNSKNTLY LQMNSLRAED TAVYYCAKQD YAMNYWGQGT LVTVSSASTK GPSVFPLAPS SKSTSGGTAA LGCLVKDYFP EPVTVSWNSG ALTSGVHTFP AVLQSSGLYS LSSVVTVPSS SLGTQTYICN VNHKPSNTKV DKKVEPKSCD KTHTCPPCPA PEAAGAPSVF LFPPKPKDTL MISRTPEVTC VVVDVSHEDP EVKFNWYVDG VEVHNAKTKP REEQYNSTYR VVSVLTVLHQ DWLNGKEYKC KVSNKALPAP IEKTISKAKG QPREPQVYTL PPSREEMTKN QVSLTCLVKG FYPSDIAVEW ESNGQPENNY KTTPPVLDSD GSFFLYSKLT VDKSRWQQGN VFSCSVMHEA LHNHYTQKSL SLSPG (Light chain) DIQMTQSPSS LSASVGDRVT ITCKASQDVS TAVAWYQQKP GKAPKLLIYS ASYRYTGVPS RFSGSGSGTD FTLTISSLQP EDFATYYCQQ HYSTPWTFGG GTKVEIKRTV AAPSVFIFPP SDEQLKSGTA SVVCLLNNFY PREAKVQWKV DNALQSGNSQ ESVTEQDSKD STYSLSSTLT LSKADYEKHK VYACEVTHQG LSSPVTKSFN RGEC (Disulfide bridge: H22-H96, H143-H199, H219-L214, H225-H'225, H228-H'228, H260-H320, H366-H424, H'22-H'96, H'143-H'199, H'219-L'214, H'260-H'320, H'366-H'424, L23-L88, L134-L194, L'23-L'88, L'134-L'194)

[Efficacy]
Myostatin inhibitor

[Targets]
MSTN

[Pathways of the targets]
Cytokine-cytokine receptor interaction (hsa04060)

[Classification]
Target-based classification of drugs > Signaling molecules and receptors > Cytokines > Transforming growth factors (RSTK-binding) > MSTN

[Comment]
Treatment of Duchenne muscular dystrophy

[Cross-references]
CAS: 1629605-31-7
PubChem: 363669760
